A glycan

[Properties]
- Mass: 1559.4
- Composition: (GlcNAc)2 (Man)7

Name of this glycan: (GlcNAc)2 (Man)7
KEGG glycan G10073

[Cross-references]
- CCSD
- GlyTouCan: G20034RK
- JCGGDB: JCGG-STR015146
